Gnas: innate immunity interactions
Curated in InnateDB. Organism: Mus musculus.

Complex of 291 interactors (physical association; G3bp1 rna, Mug1 rna, Sepsecs rna, Kif24 rna, Rtn3 rna, Tmem210 rna, Bpifb5 rna, Bcas1 rna, Mamld1 rna, 4933411K16Rik rna, Mfge8 rna, Tead3 rna, Cope rna, P4htm rna, Dnttip1 rna, Rab11fip2 rna, Dnajc10 rna, Src rna, Fbxo28 rna, Fstl4 rna, Mrpl15 rna, Zc3h10 rna, Mob3b rna, Mt4 rna, Bdkrb1 rna, Hmox1 rna, 6030452D12Rik rna, Ubr3 rna, Ikbke rna, Ctnna1 rna, Dcaf7 rna, Kndc1 rna, Camk1g rna, Dcaf5 rna, Hira rna, Ranbp2 rna, Kpnb1 rna, Mink1 rna, BC025446 rna, 1700019G17Rik rna, Ddx17 rna, Taar9 rna, Pgf rna, Mapk8ip2 rna, Rps2 rna, Slc25a4 rna, Chid1 rna, Slc25a1 rna, Pycrl rna, Tmprss3 rna, Gm6460 rna, Draxin rna, Tnxb rna, Fus rna, Rangap1 rna, Stk17b rna, Gtpbp6 rna, Fgfr4 rna, Miox rna, 2310061C15Rik rna, Tnrc6c rna, Nlrc5 rna, Epn1 rna, Dlst rna, Neu1 rna, Asb13 rna, Rere rna, Luc7l2 rna, Srsf1 rna, Ccnc rna, Ebf4 rna, Chd4 rna, Mknk2 rna, Hadh rna, Scarf2 rna, 2310036O22Rik rna, Acsf2 rna, Cxcr4 rna, Ddi2 rna, Mtch2 rna, Zfp692 rna, Ifngr2 rna, March6 rna, Rundc3a rna, Snhg3 rna, Kpna2 rna, Sox15 rna, BC005537 rna, Hdac10 rna, Pcsk7 rna, Npm3 rna, Pfkl rna, Gabarap rna, Serpina10 rna, Ddx51 rna, Sdk2 rna, Csnk1g2 rna, Pi4ka rna, Rnf115 rna, Sumo3 rna, Gnpat rna, Masp2 rna, Tbrg4 rna, Vamp2 rna, Sdf2l1 rna, Alg9 rna, Cth rna, Parvg rna, Tssk5 rna, Sh3rf1 rna, Zranb2 rna, Sec24c rna, Recql5 rna, Psmd6 rna, Parl rna, Rsl24d1 rna, Rnf5 rna, Mdn1 rna, Rab4b rna, Rexo1 rna, Thumpd3 rna, Atp13a2 rna, Pou2af1 rna, Timm23 rna, Chd3 rna, Tmbim6 rna, Ifrd2 rna, Srsf5 rna, Gnas rna, Smg5 rna, Hnrnpab rna, Mal rna, Pex19 rna, Srpr rna, Rnf4 rna, Olfr1163 rna, Traf2 rna, Bap1 rna, Aspa rna, Shisa5 rna, Acaca rna, Ddx50 rna, Olfr684 rna, Rbx1 rna, Coq6 rna, Dtnb rna, Eif4g1 rna, Morc2a rna, Opn5 rna, Anapc2 rna, Lrrc33 rna, Rabggtb rna, Pdia6 rna, Tcf3 rna, Glt8d1 rna, Wdr61 rna, Inhbb rna, Adnp2 rna, Ilf3 rna, Ubp1 rna, Ranbp3 rna, R3hdm1 rna, Mcm7 rna, Xrn2 rna, Hiat1 rna, Mcm4 rna, Pa2g4 rna, P2rx4 rna, Dand5 rna, Slc29a1 rna, Elovl1 rna, Ccna2 rna, Rbm38 rna, Dtymk rna, Appbp2 rna, ORF61 rna, Mef2d rna, Mkrn1 rna, Tkt rna, Ddx49 rna, Dgkz rna, Amy1 rna, Nat10 rna, Ankzf1 rna, Cabin1 rna, Ptp4a2 rna, Lactb2 rna, Pml rna, Imp3 rna, Polr2d rna, Bst2 rna, Emd rna, 2010204K13Rik rna, D4Wsu53e rna, Lrrc71 rna, Rcl1 rna, Arhgap23 rna, Ahcy rna, Bhlhe40 rna, Cyb5r1 rna, Bag3 rna, Ivns1abp rna, Lphn1 rna, Ak2 rna, Spcs3 rna, Tug1 rna, Nedd8 rna, B4galt1 rna, Pitpnm2 rna, 2410001C21Rik rna, Actc1 rna, Rasal1 rna, Rnf123 rna, TDPOZ1 rna, 1300001I01Rik rna, Xrcc6bp1 rna, Rer1 rna, Cyb5b rna, Pcnp rna, Stmn1 rna, Nup62 rna, Gna11 rna, Ncapd2 rna, Dpp7 rna, Vipas39 rna, Arfgap1 rna, Cd72 rna, Mll2 rna, Klhdc2 rna, Mll3 rna, Rmnd1 rna, 2810008D09Rik rna, Wdr77 rna, Slc35c2 rna, Tlk2 rna, Pdcd6 rna, Irf3 rna, Rgl2 rna, Rrnad1 rna, Clk1 rna, BC005624 rna, Zcchc17 rna, Fermt3 rna, Dync1li1 rna, Ing4 rna, Ace rna, Mettl22 rna, Tef rna, Dnaja3 rna, Pafah1b3 rna, Pdcd11 rna, Atp2a1 rna, Sall1 rna, Ctsa rna, Atg4d rna, Rbm6 rna, Slc25a12 rna, Psmb7 rna, Dctn2 rna, Ino80 rna, Chtop rna, Fbxl3 rna, Bmi1 rna, Csnk1d rna, Arl1 rna, Clcn4-2 rna, Tuba3a rna, Oxct1 rna, Trim25 rna, Tbc1d23 rna, Pnp rna, Mbtd1 rna, Trim11 rna, Akt3 rna, Kif1c rna, Prpsap1 rna, Smap2 rna, Larp1 rna, Olfr456 rna, Supt4h1 rna, Spata2 rna, Uhrf1bp1l rna, Sae1 rna). rna immunoprecipitation, B cell, spleen, PMID 23553835